Pyridoxine 5'-phosphate biosynthesis in Hydrogenovibrio crunogenus (strain DSM 25203 / XCL-2) (Thiomicrospira crunogena)

Class: Cofactor biosynthesis

Sub-pathway: pyridoxine 5'-phosphate from D-erythrose 4-phosphate
Step 2 of 5: Erythronate-4-phosphate dehydrogenase, gene pdxB (Tcr_0451), UniProt Q31IH6, EC 1.1.1.290
  4-phospho-D-erythronate + NAD(+) = (R)-3-hydroxy-2-oxo-4-phosphooxybutanoate + NADH + H(+) [RHEA:18829]
  Location: Cytoplasm
  Function: Catalyzes the oxidation of erythronate-4-phosphate to 3-hydroxy-2-oxo-4-phosphonooxybutanoate.
  Evidence for the pathway: by sequence model
Step 5 of 5: Pyridoxine 5'-phosphate synthase, gene pdxJ (Tcr_0737), UniProt Q31HP0, EC 2.6.99.2
  3-amino-2-oxopropyl phosphate + 1-deoxy-D-xylulose 5-phosphate = pyridoxine 5'-phosphate + phosphate + 2 H2O + H(+) [RHEA:15265]
  Location: Cytoplasm
  Function: Catalyzes the complicated ring closure reaction between the two acyclic compounds 1-deoxy-D-xylulose-5-phosphate (DXP) and 3-amino-2-oxopropyl phosphate (1-amino-acetone-3-phosphate or AAP) to form pyridoxine 5'-phosphate (PNP) and inorganic phosphate.
  Evidence for the pathway: by sequence model
